SNARE complex (Vamp2, Snap25, Stx1a, Syt1, Cplx1)
Rattus norvegicus, CORUM

SNARE (N-ethylmaleimide-sensitive factor attachment protein receptor) complexes are responsible for membrane fusion in the secretory pathway.

Functions: vesicle fusion; synaptic vesicle transport; synaptic vesicle exocytosis
Cell line: brain
Purification: cosedimentation through density gradients
Reference: PMID 10051208

Subunits (5):
- Cplx1 (complexin 1): Complexin-1
- Snap25 (synaptosome associated protein 25): Synaptosomal-associated protein 25
- Stx1a (syntaxin 1A): Syntaxin-1A
- Syt1 (synaptotagmin 1): Synaptotagmin-1
- Vamp2 (vesicle-associated membrane protein 2): Vesicle-associated membrane protein 2
